Pdk4, pyruvate dehydrogenase kinase, isoenzyme 4 (Mus musculus)

Lipid-related gene in the LIPID MAPS Proteome Database (LMP001563). Gene ID 27273. UniProt O70571.

Synonyms: AV005916
Alternate names: [Pyruvate dehydrogenase (acetyl-transferring)] kinase isozyme 4, mitochondrial; pyruvate dehydrogenase kinase 4; [Pyruvate dehydrogenase [lipoamide]] kinase isozyme 4, mitochondrial
Map Location: 6 A1 6 2.06 cM
EC Number: 2.7.11.2
Catalytic Activity: ATP + [pyruvate dehydrogenase (acetyl- transferring)] = ADP + [pyruvate dehydrogenase (acetyl- transferring)] phosphate.
Disruption Phenotype: No visible phenotype at birth. Mice have lower blood glucose and pyruvate levels after overnight fasting than normal, while the levels of ketone bodies are increased. After 48 h starving, their rate of glucose oxidation is increased, and glycolysis decreased, compared to wild type mice. Likewise, their rate of fatty acid oxidation is lower than normal in response to starvation. In contrast, there are no differences in blood glucose levels betwen fed mutant and wild type mice. In response to a high-fat diet, mutant mice have lower de novo fatty acid biosynthesis, and lower liver steatosis than wild-type. Mutant mice show normal bone formation and normal bone metabolism, excepting reduced bone loss when suspended to induce disuse osteoporosis. {ECO:0000269 PubMed:16606348, ECO:0000269 PubMed:18430968, ECO:0000269 PubMed:19627255, ECO:0000269 PubMed:21803180, ECO:0000269 PubMed:22360721, ECO:0000269 PubMed:22436846}.
Function: Kinase that plays a key role in regulation of glucose and fatty acid metabolism and homeostasis via phosphorylation of the pyruvate dehydrogenase subunits PDHA1 and PDHA2. This inhibits pyruvate dehydrogenase activity, and thereby regulates metabolite flux through the tricarboxylic acid cycle, down-regulates aerobic respiration and inhibits the formation of acetyl-coenzyme A from pyruvate. Inhibition of pyruvate dehydrogenase decreases glucose utilization and increases fat metabolism in response to prolonged fasting and starvation. Plays an important role in maintaining normal blood glucose levels under starvation, and is involved in the insulin signaling cascade. Via its regulation of pyruvate dehydrogenase activity, plays an important role in maintaining normal blood pH and in preventing the accumulation of ketone bodies under starvation. In the fed state, mediates cellular responses to glucose levels and to a high-fat diet. Regulates both fatty acid oxidation and de novo fatty acid biosynthesis. Plays a role in the generation of reactive oxygen species. Protects detached epithelial cells against anoikis. Plays a role in cell proliferation via its role in regulating carbohydrate and fatty acid metabolism. {ECO:0000269 PubMed:16606348, ECO:0000269 PubMed:18083902, ECO:0000269 PubMed:18430968, ECO:0000269 PubMed:19627255, ECO:0000269 PubMed:21321124, ECO:0000269 PubMed:22360721}.
Induction: Up-regulated by PPARD. {ECO:0000269 PubMed:17669420}.
Similarity: Belongs to the PDK/BCKDK protein kinase family. {ECO:0000305}.
Similarity: Contains 1 histidine kinase domain. {ECO:0000255 PROSITE-ProRule:PRU00107}.
Subcellular Location: Mitochondrion matrix {ECO:0000250}.
Subunit: Homodimer. Interacts with the pyruvate dehydrogenase complex subunit DLAT, and is part of the multimeric pyruvate dehydrogenase complex that contains multiple copies of pyruvate dehydrogenase (E1), dihydrolipoamide acetyltransferase (DLAT, E2) and lipoamide dehydrogenase (DLD, E3) (By similarity). {ECO:0000250}.
Reactome pathways: Pyruvate metabolism; Regulation of pyruvate dehydrogenase (PDH) complex
GO function: ATP binding (IEA); protein serine/threonine kinase activity (IEA); protein serine/threonine/tyrosine kinase activity (TAS); pyruvate dehydrogenase (acetyl-transferring) kinase activity (ISS)
GO process: acetyl-CoA biosynthetic process from pyruvate (TAS); cellular response to fatty acid (ISS); cellular response to starvation (ISS); glucose homeostasis (IMP); glucose metabolic process (IEA); insulin receptor signaling pathway (IMP); negative regulation of anoikis (IEA); protein phosphorylation (ISS); reactive oxygen species metabolic process (ISS); regulation of acetyl-CoA biosynthetic process from pyruvate (IMP); regulation of bone resorption (IMP); regulation of cellular ketone metabolic process (IMP); regulation of fatty acid biosynthetic process (IMP); regulation of fatty acid oxidation (IMP); regulation of glucose metabolic process (IMP); regulation of pH (IMP); response to starvation (IMP)
GO component: mitochondrial inner membrane (IDA); mitochondrion (IDA)
Domains: Branched-chain alpha-ketoacid dehydrogenase kinase/Pyruvate dehydrogenase kinase, N-terminal; Histidine kinase-like ATPase, C-terminal domain; Signal transduction histidine kinase, core